# gibberellin 16alpha,17-epoxidase
KEGG ortholog K20663
Symbol: CYP714D1
EC: 1.14.-.-

[Functional classification]
* KEGG Orthology (KO) > Brite Hierarchies > Protein families: metabolism > Cytochrome P450
* Cytochrome P450 > Cytochrome P450, plant type > CYP714 family

[Genes in model organisms]
* Oryza sativa japonica (Japanese rice): CYP714D1

[References]
* Zhu Y et al. ELONGATED UPPERMOST INTERNODE encodes a cytochrome P450 monooxygenase that epoxidizes gibberellins in a novel deactivation reaction in rice. Plant Cell 18:442-56 (2006) PMID:16399803
